CPDQT-9 (cpd29745) in ModelSEED biochemistry

Formed in:
- 2-Carboxy-D-arabinitol <=> CPDQT-9 (rxn31057)
Consumed in:
- Phosphate + CPDQT-9 <=> CPDQT-10 (rxn31058)